Pathway: lipopolysaccharide biosynthesis
Organism: Chelativorans sp. (strain BNC1)

Class: Bacterial outer membrane biogenesis

Member: 2-dehydro-3-deoxyphosphooctonate aldolase, gene kdsA (Meso_1633), UniProt Q11HU7, EC 2.5.1.55
  D-arabinose 5-phosphate + phosphoenolpyruvate + H2O = 3-deoxy-alpha-D-manno-2-octulosonate-8-phosphate + phosphate [RHEA:14053]
  Location: Cytoplasm
  Evidence for the pathway: by sequence model
Member: 3-deoxy-manno-octulosonate cytidylyltransferase, gene kdsB (Meso_4086), UniProt Q11AX2, EC 2.7.7.38
  3-deoxy-alpha-D-manno-oct-2-ulosonate + CTP = CMP-3-deoxy-beta-D-manno-octulosonate + diphosphate [RHEA:23448]
  Location: Cytoplasm
  Evidence for the pathway: by sequence model
